EDNRB (endothelin receptor type B)
Signalling relations curated in SPIKE. Organism: Homo sapiens.

Member of: Rhodopsin-beta (family)
Upstream: SOX10 activates (+) EDNRB by transcription regulation [Yokoyama 2006, PMID 16623715] [Zhu 2004, PMID 15170213]
Upstream: SOX10 regulates (effect not stated) EDNRB by transcription regulation [Yokoyama 2006, PMID 16623715]
Interacts with: EDN1 (IP) [PMID 16713569]; PER3 [PMID 16650841]